IKK beta
Homo sapiens, Phospho.ELM

Substrates and sites (4):
- FOXO3 (forkhead box O3): S644 DADGLDFNFDSLISTQNVVGL; PMID 15084260
- IKBKG (inhibitor of nuclear factor kappa B kinase regulatory subunit gamma): S31 AADQDVLGEESPLGKPAMLHL; S43 LGKPAMLHLPSEQGAPETLQR; S376 APLPPAPAYLSSPLALPSQRR; PMID 12657630
- NFKB1 (nuclear factor kappa B subunit 1): S923 QQIDELRDSDSVCDSGVETSF; S927 ELRDSDSVCDSGVETSFRKLS; PMID 10469655
- RELA (RELA proto-oncogene, NF-kB subunit): S536 GLLSGDEDFSSIADMDFSALL; PMID 15128824, 15489227
